Predicted co-regulation of genes in the MAPK signaling pathway targeted by downregulated miRNAs in BAT during torpor
Expression Profiling and Structural Characterization of MicroRNAs in Adipose Tissues of Hibernating Ground Squirrels. Cheng-Wei Wu, et al. Genomics Proteomics Bioinformatics. 2014 Dec;12(6):284-291. PMC4411486, SF3

Predicted co-regulation of genes in the MAPK signaling pathway targeted by downregulated miRNAs in BAT during torpor. Genes targeted by miRNAs miR-103a, miR-107, miR-125b, miR-21, miR-221 and miR-31 are highlighted with a bolded yellow box.

Candidate Homo sapiens genes, from OCR of the figure and alias matching: FGFR2, FGFR3, GCK, MAPK11, MAP3K13, PRAME, FGFR4, PRKACG, SLC25A20, CD14, PRKAR1B, CREB3, PRKAR2A, MAP4K3, PRKAR1A, HSPB1, CREB3L2, CREB3L3, KAT5, PRKACB, MAP3K6, FGFR1, PPP6R3, UCN2, TAB2, FGFRL1, PRKAR2B, GRB2, IRF1, MAX, MAP2K2, MAP3K12, MAPK14, MAPK1, MAPK3, MAPK8, ATF2, CREM, MAPK9, FOS, PPM1A, PNOC, CREB3L4, ATF1, BRAF, MAPK10, PRKACA, DAO, CREB1, RAF1, MAPK13, MAPK12, ARAF, PSMD2, CREB3L1, CREB5, MAPKAPK5
